Automatic matches of the figure's words to Homo sapiens gene names (unchecked): BDNF, CTD, RHO, RAC3, RAC1, LIMK1, PAK1, ROCK2, MIR134
Automatic matches of the figure's words to Mus musculus gene names (unchecked): Bdnf, Rho, Rac3, Rac1, Limk1, Rhoa, Pak1, Rock2, Mir134

Caption: Signaling pathways regulating LIMK1 activity at the synapse. The activation of NMDARs causes Ca2+ influx into dendritic spines. The increased intracellular Ca2+ activates CaMKII, which in turn activates Rac1/3 through Kalirin and Tiam or RhoA through p250. These Rho GTPases bind to and activate PAK1/2/3 and ROCK2, which subsequently phosphorylate and activate LIMK1. LIMK1 can also be activated following NLG1 activation through the SPAR/RAP1/Rac1 pathway. Ephrin receptors can also activate LIMK1 through the RhoA/ROCK2 pathway. In addition, BMPRII receptors can interact with and activate LIMK1. The binding of BDNF to TrkB receptors relieves miR134-mdicated repression of LIMK1 mRNA and induces local translation of LIMK1 within dendrites.
Paper: LIM-Kinases in Synaptic Plasticity, Memory, and Brain Diseases. Youssif Ben Zablah, et al. Cells. 2021 Aug;10(8):2079. PMC8391678, F2
Pathway figure: LIM-Kinases in Synaptic Plasticity, Memory, and Brain Diseases
